Left side:
- a 7(1)-hydroxybacteriochlorophyllide d [71-hydroxybacteriochlorophyllide d(1−)]: CHEBI:139240; formula C31H27MgN4O5R2, charge -1; SMILES *CC1=C(CO)C2=[N+]3C1=Cc1c(*)c4c5n1[Mg-2]31n3c(c(C)c(C(C)O)c3=C2)=CC2=[N+]1C(=C5CC4=O)[C@@H](CCC(=O)[O-])[C@@H]2C
- S-adenosyl-L-methionine [S-adenosyl-L-methionine zwitterion]: CHEBI:59789; formula C15H23N6O5S, charge 1; SMILES C[S+](CC[C@H]([NH3+])C(=O)[O-])C[C@H]1O[C@@H](n2cnc3c(N)ncnc32)[C@H](O)[C@@H]1O
- H2O [water]: CHEBI:15377; formula H2O, charge 0; SMILES O
Right side:
- a 7(1),7(1)-dihydroxybacteriochlorophyllide d [71,71-dihydroxybacteriochlorophyllide d(1−)]: CHEBI:139242; formula C31H27MgN4O6R2, charge -1; SMILES *CC1=C(C(O)O)C2=[N+]3C1=Cc1c(*)c4c5n1[Mg-2]31n3c(c(C)c(C(C)O)c3=C2)=CC2=[N+]1C(=C5CC4=O)[C@@H](CCC(=O)[O-])[C@@H]2C
- 5'-deoxyadenosine: CHEBI:17319; formula C10H13N5O3, charge 0; SMILES C[C@H]1O[C@@H](n2cnc3c(N)ncnc32)[C@H](O)[C@@H]1O
- L-methionine [L-methionine zwitterion]: CHEBI:57844; formula C5H11NO2S, charge 0; SMILES CSCC[C@H]([NH3+])C(=O)[O-]
- H(+) [hydron]: CHEBI:15378; formula H, charge 1; SMILES [H+]
Reaction SMILES (left to right): *CC1=C(CO)C2=[N+]3/C1=C\C1=C(/*)C4=C5C(=C6[C@@H](CCC(=O)[O-])[C@H](C)C7=[N+]6[Mg-2]3(N51)N1/C(=C\7)C(C)=C(C(C)O)/C1=C/2)CC4=O.C[S+](CC[C@H]([NH3+])C(=O)[O-])C[C@H]1O[C@@H](N2C=NC3=C2N=CN=C3N)[C@H](O)[C@@H]1O.[H]O[H]>>*CC1=C(C(O)O)C2=[N+]3/C1=C\C1=C(/*)C4=C5C(=C6[C@@H](CCC(=O)[O-])[C@H](C)C7=[N+]6[Mg-2]3(N51)N1/C(=C\7)C(C)=C(C(C)O)/C1=C/2)CC4=O.C[C@H]1O[C@@H](N2C=NC3=C(N)N=CN=C32)[C@H](O)[C@@H]1O.CSCC[C@H]([NH3+])C(=O)[O-].[H+]
Status: approved, chemically balanced.

Literature: PMID:27994052

These participants make up RHEA:55820: a 7(1)-hydroxybacteriochlorophyllide d + S-adenosyl-L-methionine + H2O = a 7(1),7(1)-dihydroxybacteriochlorophyllide d + 5'-deoxyadenosine + L-methionine + H(+)
Cross-references: MetaCyc RXN-18424
Comment: RHEA:55820 part of RHEA:55812
